Automatic matches of the figure's words to Homo sapiens gene names (unchecked): MS4A1, KRT20, CD47, PDCD1, RPL17, SIRPA, CD274

Caption: Schematic overview of a BsAb in cancer: mechanisms of action and potential targets. Dual checkpoints blockade is achieved by two-checkpoint blockers integrated into one antibody to inhibit two immune checkpoints simultaneously. Tumor targeted immunomodulators are designed for binding to one tumor-associated antigen (TAA) to inhibit TAA signaling pathway and the other immunomodulating receptor (e.g., PD-L1, CD47), thus regulating the immune system to attack the tumors. ADCC, antibody-dependent cell-mediated cytotoxicity; bsAb, bispecific antibody; NK, natural killer; SIRPα, signal-regulatory protein α.
Paper: Potential Role of CD47-Directed Bispecific Antibodies in Cancer Immunotherapy. Yan Yang, et al. Front Immunol. 2021;12:686031. PMC8297387, F1
Pathway figure: Role of CD47-Directed Bispecific Antibodies in Cancer Immunotherapy
